trans-2-Methyl-5-isopropylhexa-2,5-dienoic acid (cpd08740) in ModelSEED biochemistry

formula C10H15O2, charge -1, mass 167.0; SMILES C=C(C/C=C(\C)C(=O)[O-])C(C)C; InChIKey HZNKOKJSWBRPRJ-RMKNXTFCSA-M

KEGG C11943

Formed in:
- H2O + NAD + trans-2-Methyl-5-isopropylhexa-2,5-dienal => NADH + 2 H+ + trans-2-Methyl-5-isopropylhexa-2,5-dienoic acid (rxn04271, EC 1.2.1.-)
- Phosphate + AMP + trans-2-Methyl-5-isopropylhexa-2,5-dienoyl-CoA => ATP + CoA + trans-2-Methyl-5-isopropylhexa-2,5-dienoic acid (rxn04273, EC 6.2.1.-)
Consumed in:
- ATP + CoA + trans-2-Methyl-5-isopropylhexa-2,5-dienoic acid <=> PPi + AMP + trans-2-Methyl-5-isopropylhexa-2,5-dienoyl-CoA (rxn11669, EC 6.2.1.-)